Candidate Homo sapiens genes, from OCR of the figure and alias matching: PTN, EGR1, PKN3, HSPB1, PML, BAD, BOK, FAS, LYN, AMN, WNK3, CUBN, PDGFRA, LGMN, LIMK2, CTSH, ATG10, AIRE, AAMP, ELAC2, UBE2H, NAPRT, GATA4, MAPK7, APRT, S100A13, NOS3, APOE, MTTP, ARG2, PCTP, APP, SRGN, RTN1, MECP2, RPS25, CIT, LRP2, TCN2, SRGAP2, GPHN, RERG, ATN1, DAB2, SERPINE2
Candidate Mus musculus genes, from OCR of the figure and alias matching: Ptn, Egr1, Pkn3, Hspb1, Pml, Bad, Bok, Fas, Lyn, Amn, Khdc3, Cubn, Cyct, Pdgfra, Lgmn, Limk2, Ctsh, Atg10, Aire, Aamp, Elac2, Ube2h, Naprt, Gata4, Mapk7, Aprt, Prp2, S100a13, Nos3, Apoe, Mttp, Arg2, Pctp, App, Srgn, tm, st, Rtn1, Mecp2, Rps25, Cit, Lrp2, Tcn2, Srgap2, Gphn, Rerg, Atn1, Dab2, Serpine2, Trf, fc

Caption: (A) Network-based cluster analysis of RPL10A/uL1-Ribo-Seq enriched or depleted genes and their associated functional classes. (Left): Nodes highlighted represent genes acting in extracellular matrix (ECM) organization (an enriched GO category), glycosphingolipid metabolic process (an enriched GO category), and promoting cell growth or implicated in cancer metastasis. (Right): Nodes highlighted represent genes acting in pathways involving vitamin cofactors (an enriched GO category), and stress response or cell death. (B, C) Coordinated translation by ribosomes demarcated by RPS25/eS25. (B) Network-based cluster analysis of RPS25/eS25-Ribo-Seq enriched genes and associated functional classes. Nodes highlighted represent genes acting in mitotic cell cycle process (an enriched GO category) and vitamin B12 pathway (an enriched GO category). (C) Almost every component involved in the transport, uptake and utilization of vitamin B12 is selectively translated by specific ribosomes demarcated by RPS25/eS25. Each component is color-coded by the log2FC in RPS25/eS25-Ribo-Seq. The vitamin B12 transporter (transcobalamin 2 (Tcn2)) and absorption complex of vitamin B12 at the cell surface (amnionless (Amn), cubilin (Cubn), low density lipoprotein receptor-related protein 2 (Lrp2) and disabled 2 (Dab2)) are all enriched in the RPS25/eS25-Ribo-Seq, highlighted in red. In contrast, the B12-dependent enzyme methylmalonyl-Coenzyme A mutase (Mut), as well as the enzyme propionyl-Coenzyme A carboxylase (PCC) acting in the immediate upstream pathway in mitochondria are depleted in the RPS25/eS25-Ribo-Seq, highlighted in blue.
Paper: Heterogeneous ribosomes preferentially translate distinct subpools of mRNAs genome-wide. Zhen Shi, et al. Mol Cell. ;67(1):71-83.e7. PMC5548184, F4
Pathway figure: Heterogeneous ribosomes preferentially translate distinct subpools of mRNAs genome-wide
